Relations of Homo sapiens NEBL-AS1 in Comparative Toxicogenomics Database, through Pathway Commons

NEBL-AS1 is affected by cisplatin [PMID 27392435]; silicon dioxide [PMID 25895662]; valproic acid [PMID 28001369].